Chemopreventive potential of natural compounds in head and neck cancer
Chemopreventive potential of natural compounds in head and neck cancer. Mohammad Aminur Rahman, et al. Nutr Cancer. ;62(7):973-987. PMC3744227, F1

Dysregulation of JAK/STAT, Ras/Raf, PI3K/Akt/mTOR, and the NF-kB signaling pathway contributes to HNSCC cancer progression upon activation of multiple growth factors and cytokine receptors. Several natural or synthetic compounds are summarized as potential inhibitors of these signaling pathways (blocking arrow).

Text mining of the figure suggests these Homo sapiens genes: EGF, EGFR, RELA, GSK3B, MDM2, MTOR, CTNNB1
Text mining of the figure suggests these Mus musculus genes: Egf, Egfr, ras, Rela, Gsk3b, Mdm2, Mtor, Ctnnb1
